# P-type phospholipid transporter
EC 7.6.2.1
Class: Translocases > Catalysing the translocation of other compounds > Linked to the hydrolysis of a nucleoside triphosphate
Systematic name: ATP phosphohydrolase (P-type, phospholipid-flipping)
Also called: Mg2+-ATPase (ambiguous); flippase (ambiguous); aminophospholipid-transporting ATPase (ambiguous); phospholipid-translocating ATPase (ambiguous); phospholipid-transporting ATPase (ambiguous)

## Reaction
- ATP + H2O + phospholipid[side 1] = ADP + phosphate + phospholipid[side 2]

## Substrates
- ATP; H2O; phospholipid[side 1]

## Products
- ADP; phosphate; phospholipid[side 2]

## Comment
- A P-type ATPase that undergoes covalent phosphorylation during the transport cycle. Different forms of the enzyme move phospholipids such as phosphatidylcholine, lyso-phosphatidylcholine, phosphatidylserine, phosphatidylethanolamine, phosphatidyglycerol, sphingomyelin and glucosylceramide from one membrane face to the other ('flippase').

## Orthologs
- phospholipid-transporting ATPase IIA (ATP9A, K26679): human ATP9A
- phospholipid-translocating ATPase (K01530): human ATP8B3, ATP10B, ATP9B, ATP8B1, ATP10A, ATP8B2, ATP10D, ATP8B4; budding yeast DNF2, DNF1, NEO1, DNF3; Arabidopsis ACA.l, AT1G17500, AT1G26130, AT1G54280, AT1G68710, AT1G72700, AT3G13900, AT3G25610, AT3G27870, ALA2
- phospholipid-transporting ATPase (ATP11, K26934): human ATP11B, ATP11A, ATP11C
- phospholipid-transporting ATPase (DRS2, ATP8A, K14802): human ATP8A1, ATP8A2; budding yeast DRS2; Arabidopsis ALA3, ALA1

## History
- EC 7.6.2.1 created 2000 as EC 3.6.3.1 (EC 3.6.3.13 created 2000, incorporated 2001), transferred 2018 to EC 7.6.2.1

## References
- Morris MB et al. Characterization of the Mg(2+)-ATPase activity of the human erythrocyte membrane. Biochem Mol Biol Int 31:823-32 (1993) PMID:8136700
- Vermeulen WP et al. Manipulation of the phosphatidylethanolamine pool in the human red cell membrane affects its Mg2+-ATPase activity. Mol Membr Biol 13:95-102 (1996) PMID:8839453
- Suzuki H et al. The phospholipid flippase activity of gastric vesicles. J Biol Chem 272:10429-34 (1997) PMID:9099684
- Auland ME et al. Reconstitution of ATP-dependent aminophospholipid translocation in proteoliposomes. Proc Natl Acad Sci U S A 91:10938-42 (1994) PMID:7971987
- Alder-Baerens N et al. Loss of P4 ATPases Drs2p and Dnf3p disrupts aminophospholipid transport and asymmetry in yeast post-Golgi secretory vesicles. Mol Biol Cell 17:1632-42 (2006) PMID:16452632
- Lopez-Marques RL et al. Intracellular targeting signals and lipid specificity determinants of the ALA/ALIS P4-ATPase complex reside in the catalytic ALA alpha-subunit. Mol Biol Cell 21:791-801 (2010) PMID:20053675
- Jensen MS et al. Phospholipid flipping involves a central cavity in P4 ATPases. Sci Rep 7:17621 (2017) PMID:29247234
